isoxaben
Sus scrofa, Comparative Toxicogenomics Database, MeSH C057467

Interactions in context:
- CYP2C49 protein results in decreased susceptibility to isoxaben (PMID 16315095)
